Zbed3 (zinc finger, BED type containing 3)
Mus musculus, PhosphoSitePlus regulatory sites

Protein type: DNA-binding
UniProt: Q9D0L1

Modified sites with a known effect (2):
- S111 phosphorylation: MPCPPPPsPTMAAEG | function: molecular association, regulation | protein binding: axin 1 (induced) | note: interaction beween ZBED3 and axin is important for ZBED3 to inhibit beta catenin (CTNNB1) phosphorylation by GSK3 beta  ; activates Wnt signaling | PMID 19141611
- T113 phosphorylation: CPPPPSPtMAAEGDW | function: molecular association, regulation | protein binding: axin 1 (induced) | note: interaction beween ZBED3 and axin is important for ZBED3 to inhibit beta catenin (CTNNB1) phosphorylation by GSK3 beta  ; activates Wnt signaling | PMID 19141611
